A KEGG ortholog group

[Pathways]
- ABC transporters (map02010)

[Functional classification]
- KEGG Orthology (KO) > Brite Hierarchies > Protein families: signaling and cellular processes > Transporters
- Transporters > ABC transporters, eukaryotic type > ABCB (MDR/TAP) subfamily > ABCB-BAC subgroup

This ortholog is ATP-binding cassette, subfamily B, multidrug efflux pump.
KEGG ortholog K18892
Symbol: patB, rscB, lmrC, satB

[Cross-references]
- COG: COG1132
- TC: 3.A.1.135

[References]
- Robertson GT et al. Use of an efflux-deficient streptococcus pneumoniae strain panel to identify ABC-class multidrug transporters involved in intrinsic resistance to antimicrobial agents. Antimicrob Agents Chemother 49:4781-3 (2005) doi:10.1128/AAC.49.11.4781-4783.2005
- Tocci N et al. Functional analysis of pneumococcal drug efflux pumps associates the MATE DinF transporter with quinolone susceptibility. Antimicrob Agents Chemother 57:248-53 (2013) doi:10.1128/AAC.01298-12
- Dalton TL et al. RscA, a member of the MDR1 family of transporters, is repressed by CovR and required for growth of Streptococcus pyogenes under heat stress. J Bacteriol 188:77-85 (2006) doi:10.1128/JB.188.1.77-85.2006
- Lubelski J et al. LmrCD is a major multidrug resistance transporter in Lactococcus lactis. Mol Microbiol 61:771-81 (2006) doi:10.1111/j.1365-2958.2006.05267.x
- Escudero JA et al. Fluoroquinolone efflux in Streptococcus suis is mediated by SatAB and not by SmrA. Antimicrob Agents Chemother 55:5850-60 (2011) doi:10.1128/AAC.00498-11
